# Molybdoenzyme molybdenum cofactor
KEGG compound C18237
Also called: Molybdenum cofactor

[Properties]
* Formula: C10H12MoN5O8PS2
* Exact mass: 522.8919
* Mol weight: 521.29

[Reactions]
* Adenylated molybdopterin + Molybdate <=> Molybdoenzyme molybdenum cofactor + AMP + H2O (R09735, EC 2.10.1.1)
* Molybdoenzyme molybdenum cofactor + GTP <=> Guanylyl molybdenum cofactor + Diphosphate (R11581, EC 2.7.7.77)
* Molybdoenzyme molybdenum cofactor + CTP <=> Cytidylyl molybdenum cofactor + Diphosphate (R11582, EC 2.7.7.76)
* Molybdoenzyme molybdenum cofactor + L-Cysteine + Reduced acceptor + H+ <=> Thio-molybdenum cofactor + L-Alanine + H2O + Acceptor (R11583, EC 2.8.1.9)

[Pathways]
* Folate biosynthesis (map00790)
* Metabolic pathways (map01100)
* Biosynthesis of cofactors (map01240)
* Sulfur relay system (map04122)

[Modules]
* Molybdenum cofactor biosynthesis, GTP => molybdenum cofactor (M00880)

[Networks]
* Molybdenum cofactor biosynthesis (nt06025)

[Classification]
* Compounds with biological roles > Vitamins and cofactors > Cofactors > Coenzymes

[Cross-references]
* CAS: 73508-07-3
* PubChem: 103061419
* ChEBI: 21437
